# Neuronal AP-3 Adaptor complex, sigma3b variant
Organism: Homo sapiens
Complex Portal accession: CPX-5053
Also called: AP-3 complex; beta3B-AP-3 complex; AP-3 complex, sigma3b variant; Adaptor protein complex 3; beta3B-AP-3 complex, sigma3b variant; Brain-specific AP-3 complex
Assembly: Heterotetramer

Adaptor complex that links clathrin to the membrane surface of synaptic endosomal vesicles and is required for their sorting, vesiculation and recycling. Defects in AP-3 are related to Hermansky-Pudlak syndrome.

Properties: Member of the adaptor protein (AP) complex family, which includes AP-1, AP-2, AP-3, AP-4 and AP-5 complex. All AP complexes are made of four different types of adaptin chains: one small sigma chain; one medium mu chain; and two large chains, a beta and gamma in AP-1, alpha in AP-2, delta in AP-3, epsilon in AP-4 and zeta in AP-5. AP complexes also share similar structure, constituted of an 90 × 70 × 70 A globular core or head flanked by two approximately 30 A globular appendages or ears. The stalk or hinge that joins the head to the ears is thought to be flexible because the disposition of the ears with respect to the head can vary.

Gene Ontology: clathrin-coated vesicle cargo loading, AP-3-mediated (GO:0035654); AP-3 adaptor complex (GO:0030123); clathrin binding (GO:0030276); early endosome (GO:0005769); cargo adaptor activity (GO:0140312); synaptic vesicle coating (GO:0016183); synaptic vesicle recycling (GO:0036465)

Components:
- AP3D1 (AP-3 complex subunit delta-1, UniProt O14617), 1 copy
- AP3M2 (AP-3 complex subunit mu-2, UniProt P53677), 1 copy
- AP3S2 (AP-3 complex subunit sigma-2, UniProt P59780), 1 copy
- AP3B2 (AP-3 complex subunit beta-2, UniProt Q13367), 1 copy

Disease: Hermansky-Pudlak syndrome [MONDO:0019312]: Hermansky-Pudlak syndrome (HSP) is a multi-system disorder characterized by oculocutaneous albinism, bleeding diathesis and, in some cases, neutropenia, pulmonary fibrosis, or granulomatous colitis. HPS comprises eight known disorders (HPS-1 to HPS-8), the majority of which present with the same clinical phenotype to varying degrees of severity.
hu.MAP: huMAP3_03149.1, huMAP3_13727.1
Evidence: biological system reconstruction evidence based on inference from background scientific knowledge used in manual assertion (ECO:0005547)
References: PMID 19497727, PMID 23247405, PMID 10611976, PMID 15537701